Reaction: ACYL-COA (MNXM491059) + O2 (MNXM735438) = TRANS-D2-ENOYL-COA (MNXM683727) + H2O2 (MNXM732620)
Not balanced or not checked.
Compounds:
- ACYL-COA (MNXM491059; seedM:cpd22234), C22H31N7O17P3S*, charge -4, SMILES [*]C(=O)SCCNC(=O)CCNC(=O)[C@H](O)C(C)(C)COP(=O)([O-])OP(=O)([O-])OC[C@H]1O[C@@H](N2C=NC3=C(N)N=CN=C32)[C@H](O)[C@@H]1OP(=O)([O-])[O-]
- O2 (MNXM735438; chebi:15379), O2, charge 0, SMILES O=O
- TRANS-D2-ENOYL-COA (MNXM683727; seedM:cpd28232), C25H35N7O17P3S*, charge -4, SMILES [*]C/C=C/C(=O)SCCNC(=O)CCNC(=O)[C@H](O)C(C)(C)COP(=O)([O-])OP(=O)([O-])OC[C@H]1O[C@@H](N2C=NC3=C(N)N=CN=C32)[C@H](O)[C@@H]1OP(=O)([O-])[O-]
- H2O2 (MNXM732620; chebi:16240), H2O2, charge 0, SMILES [H]OO[H]

The same reaction in each source database:
- ModelSEED: O2 + ACYL-COA = H2O2 + TRANS-D2-ENOYL-COA

Names: acyl-CoA oxidase; ACYL-COA-OXIDASE-RXN.c; Acyl-CoA oxidase; acyl coenzyme A oxidase; acyl-CoA:oxygen 2-oxidoreductase; fatty acyl-CoA oxidase; fatty acyl-coenzyme A oxidase; ACYL-COA-OXIDASE-RXN.x; ACYL-COA-OXIDASE-RXN.m; ACYL-COA-OXIDASE-RXN.n
EC numbers: 1.3.3.6 (acyl-CoA oxidase)
Source identifiers: ModelSEED rxn19049, ModelSEED rxn19051, ModelSEED rxn27674, ModelSEED rxn38014
MetaNetX MNXR175252
